Automatic matches of the figure's words to Homo sapiens gene names (unchecked): IL6, IL1A, IL1B, TNF, BDNF, BDNF-AS, CORT, POMC, CREB1, CREB3, CREB5, CREB3L1, CREB3L2, CREB3L3, CREB3L4, CREM, ATF1, ATF2, EPHB2, MAPK1, MAPK3

Caption: The therapeutic mechanism of polyphenols for depression. Depression is caused by extrinsic stress and dysregulation of neurotrophic factors in the brain. Quercetin and ferulic acid decrease the expression of the pro-inflammatory cytokines, including IL-1β, IL-6, and TNF-α. Anthocyanins and ferulic acid upregulate the release of BDNF through the ERK/CREB/BDNF signaling pathway. Ferulic acid decreases the levels of adrenocorticotropic hormone (ACTH) and corticosterone (CORT)
Paper: Polyphenols: Natural Food-Grade Biomolecules for the Treatment of Nervous System Diseases from a Multi-Target Perspective. Xinchen Wu, et al. Pharmaceuticals (Basel). 2024 Jun;17(6). PMC11206395, F4
Pathway figure: Therapeutic mechanism of polyphenols for depression
